Angpt1
Organism: Mus musculus
Protein name: Angiopoietin-1

Receptors in cell-cell communication lists:
1. Tek (Angiopoietin-1 receptor): listed by Baccin 2020, Cain 2020, CellChatDB v2, CellTalkDB, ConnectomeDB2025, Ding 2016, LIANA mouse consensus, NicheNet v1, Skelly 2018, Yuzwa 2016; ANGPT signalling; secreted signaling; secreted ligand; curators' verdict: correct; PMID 20651738, 28396439, 8980223, 12427764, 8980224, 9723709
2. Itga5 (Integrin alpha-5): listed by Cain 2020, CellTalkDB, ConnectomeDB2025, LIANA mouse consensus, NicheNet v1, OmniPath ligrecextra, Skelly 2018; inferred from the human pair; predicted; PMID 30185785, 15781448
3. Tie1 (Tyrosine-protein kinase receptor Tie-1): listed by Baccin 2020, Cain 2020, ConnectomeDB2025, LIANA mouse consensus, NicheNet v1, OmniPath ligrecextra, Skelly 2018; stimulation; secreted ligand; curators' verdict: correct; PMID 11172728, 15851516
4. Itgb1 (Integrin beta-1): listed by Baccin 2020, Cain 2020, ConnectomeDB2025, LIANA mouse consensus, OmniPath ligrecextra, Skelly 2018; secreted ligand; curators' verdict: correct; PMID 15690488, 15781448, 19379779, 11346644
5. B1AWS8: listed by OmniPath ligrecextra; stimulation; PMID 20708158, 8980223, 9723709, 9204896, 12427764, 8980224, 21071413, 20651738, 20937382, 29106382, 28396397, 21858121, 23592718, 18988627, 23331499
6. Itgav+Itgb5: listed by Baccin 2020; secreted ligand; curators' verdict: correct; PMID 24048525